Relations of Homo sapiens SPACDR in Comparative Toxicogenomics Database, through Pathway Commons

SPACDR is affected by 17beta-estradiol [PMID 31614463]; Arsenic [PMID 25304211]; Copper [PMID 24690739]; Licochalcone B [PMID 33647349]; N(alpha)-methyl-L-tryptophan [PMID 31054353]; aristolochic acid A [PMID 33212167]; disulfiram [PMID 24690739]; methylisothiazolinone [PMID 31629900]; valproic acid [PMID 29154799].